ADAM8: innate immunity interactions
Curated in InnateDB. Organism: Homo sapiens.

ADAM8 interacts with ETV5 (physical association). coimmunoprecipitation, myeloblast, promyelocytic leukemia cell line, PMID 22229154
Cleavage reaction involving SELPLG and ADAM8 (cleavage reaction; ADAM8 as enzyme, SELPLG as enzyme target). protease assay, PMID 22229154
SELPLG interacts with ADAM8 (physical association). pull down, myeloblast, promyelocytic leukemia cell line, PMID 22229154; coimmunoprecipitation, mature neutrophil, peripheral blood, PMID 22229154